Organism: Homo sapiens
Source: CollecTRI2
Regulator class: DNA-binding transcription factor
Content: signed links from curated resources and from text mining of abstracts (ExTRI2); counts in brackets are statements of an increase or a decrease

Activated targets (34):
- ABCG2 (ATP binding cassette subfamily G member 2 (JR blood group)): ExTRI2; PMID 26185996
- AIRE (autoimmune regulator): ExTRI2; PMID 27941786
- ALDH1A1 (aldehyde dehydrogenase 1 family member A1): ExTRI2 (2 up, 0 down); PMID 26185996, 25279549
- AR (androgen receptor): ExTRI2 (2 up, 0 down); PMID 24123052, 31406110
- BAG1 (BAG cochaperone 1): ExTRI2, TRRUST, SIGNOR (5 up, 0 down); PMID 18413740, 18769711
- BMI1 (BMI1 proto-oncogene, polycomb ring finger): ExTRI2; PMID 26185996
- CD44 (CD44 molecule (IN blood group)): ExTRI2 (2 up, 0 down); PMID 26185996, 25279549
- CDH2 (cadherin 2): ExTRI2; PMID 28104398
- CTAG1A (cancer/testis antigen 1A): ExTRI2 (4 up, 0 down); PMID 16140944, 20649179, 17406683
- CTAG1B (cancer/testis antigen 1B): GOA, NTNU Curated (2 up, 0 down); PMID 16140944
- DPPA2 (developmental pluripotency associated 2): ExTRI2 (2 up, 0 down); PMID 34721660
- EREG (epiregulin): ExTRI2 (2 up, 0 down); PMID 18195709
- FER (FER tyrosine kinase): NTNU Curated (3 up, 0 down); PMID 22223638
- GAL3ST1 (galactose-3-O-sulfotransferase 1): ExTRI2 (2 up, 0 down); PMID 22709888, 20231363, 21079786
- GALNT14 (polypeptide N-acetylgalactosaminyltransferase 14): ExTRI2 (3 up, 0 down); PMID 31292201
- ITGB3 (integrin subunit beta 3): ExTRI2; PMID 35132075
- ITGB6 (integrin subunit beta 6): ExTRI2; PMID 35132075
- MAGEA1 (MAGE family member A1): ExTRI2 (4 up, 0 down); PMID 25363021, 20649179, 17957795, 17406683
- MAGEA10 (MAGE family member A10): ExTRI2; PMID 16741971
- MAGEA2 (MAGE family member A2): ExTRI2 (2 up, 0 down); PMID 21558405
- MAGEA3 (MAGE family member A3): ExTRI2 (3 up, 0 down); PMID 21558405
- MAGEA4 (MAGE family member A4): ExTRI2 (2 up, 0 down); PMID 21558405
- NANOG (Nanog homeobox): ExTRI2; PMID 26185996
- PECAM1 (platelet and endothelial cell adhesion molecule 1): ExTRI2; PMID 33756271
- PGR (progesterone receptor): ExTRI2, GEREDB (2 up, 0 down); PMID 18195709
- POU5F1 (POU class 5 homeobox 1): ExTRI2 (2 up, 0 down); PMID 28645561, 26185996
- PRSS50 (serine protease 50): ExTRI2 (5 up, 0 down); PMID 21659515, 22709888
- SMAD3 (SMAD family member 3): ExTRI2; PMID 34534628
- SMAD4 (SMAD family member 4): ExTRI2; PMID 34534628
- SNAI1 (snail family transcriptional repressor 1): ExTRI2; PMID 28104398
- SOX2 (SRY-box transcription factor 2): ExTRI2 (2 up, 0 down); PMID 26185996, 25279549
- TGFB1 (transforming growth factor beta 1): ExTRI2; PMID 34534628
- VEGFA (vascular endothelial growth factor A): ExTRI2; PMID 35132075
- VIM (vimentin): ExTRI2; PMID 28104398

Repressed targets (3):
- CDH1 (cadherin 1): ExTRI2; PMID 28104398
- RBL2 (RB transcriptional corepressor like 2): ExTRI2; PMID 21325284
- SBSN (suprabasin): ExTRI2 (3 up, 1 down); PMID 22792300

Targets with no sign in the literature, given a positive sign by the database's default rules (11):
- ACTBL2 (actin beta like 2): ExTRI2; PMID 35132075
- BRCA1 (BRCA1 DNA repair associated): ExTRI2, NTNU Curated; PMID 18765639
- CTCF (CCCTC-binding factor): ExTRI2; PMID 31292201, 24649078
- H19 (H19 imprinted maternally expressed transcript): ExTRI2; PMID 18769711, 18632606
- IGF2 (insulin like growth factor 2): ExTRI2; PMID 18769711
- MALT1 (MALT1 paracaspase): ExTRI2; PMID 35132075
- MYC (MYC proto-oncogene, bHLH transcription factor): ExTRI2, NTNU Curated; PMID 18765639
- NOTCH3 (notch receptor 3): ExTRI2; PMID 24984200
- PCDH7 (protocadherin 7): ExTRI2; PMID 35132075
- PKM (pyruvate kinase M1/2): ExTRI2; PMID 35940258, 31675998
- XAGE1A (X antigen family member 1A): ExTRI2; PMID 20649179

Regulator: CTCFL (CCCTC-binding factor like)
